DUSP11 (dual specificity phosphatase 11 (RNA/RNP complex 1-interacting))
Signalling relations curated in SPIKE. Organism: Homo sapiens.

Interacts with: QARS1 (IP) [PMID 16169070]; GABARAPL1 [PMID 20562859]; SRSF7 (IP) [PMID 16189514]